ModelSEED biochemistry: reactions without an EC number (Primary Database) (part 55 of 108)

21104 reactions.

O2 + 2 H+ + pentalenolactone F + 2 reduced [2Fe-2S]-[ferredoxin] <=> 2 H2O + PA 132 + 2 oxidized [2Fe-2S]-[ferredoxin]
  34575, rxn50285; Rhea 34575, 34576, 34577, 34578; not balanced as written (CPDFORMERROR)
L-Serine + H+ + 13-methylmyristoyl-CoA <=> CoA + CO2 + 3-dehydro-15-methylhexadecasphinganine
  34595, rxn50286; Rhea 34595, 34596, 34597, 34598
NADP + 15-methylhexadecasphinganine <=> NADPH + H+ + 3-dehydro-15-methylhexadecasphinganine
  34599, rxn50287; dG'0 6.4 +/- 0.3 kcal/mol (eQuilibrator); Rhea 34599, 34600, 34601, 34602
C26-CoA + 15-methylhexadecasphinganine <=> CoA + H+ + N-acyl-15-methylhexadecasphinganine
  34603, rxn50288; Rhea 34603, 34604, 34605, 34606
a 1,2-diacyl-sn-glycero-3-phosphocholine + N-acyl-15-methylhexadecasphing-4-enine <=> a 1,2-diacyl-sn-glycerol + N-acyl-15-methylhexadecasphing-4-enine-1-phosphocholine
  34607, rxn50289; Rhea 34607, 34608, 34609, 34610
UDP-glucose + N-acyl-15-methylhexadecasphing-4-enine <=> UDP + H+ + N-acyl-1-beta-D-glucosyl-15-methylhexadecasphing-4-enine
  34611, rxn50290; Rhea 34611, 34612, 34613, 34614
O2 + H+ + 3alpha,7alpha,12alpha-Trihydroxy-5beta-cholestan-26-al + 2 Reduced adrenodoxin <=> H2O + 3alpha,7alpha,12alpha-Trihydroxy-5beta-cholestanate + 2 Oxidized adrenodoxin
  34627, rxn50291; Rhea 34627, 34628, 34629, 34630; not balanced as written (CPDFORMERROR)
3 O2 + 5 H+ + 3alpha,7alpha,12alpha-Trihydroxycoprostane + 6 Reduced adrenodoxin <=> 4 H2O + 3alpha,7alpha,12alpha-Trihydroxy-5beta-cholestanate + 6 Oxidized adrenodoxin
  34631, rxn50292; Rhea 34631, 34632, 34633, 34634; not balanced as written (CPDFORMERROR)
NADPH + O2 + H+ + 1-deoxy-11-oxopentalenate => H2O + NADP + Neopentalenolactone D
  34639, rxn50293; Rhea 34639, 34640, 34641, 34642
2 S-Adenosyl-L-methionine + C30 botryococcene => 2 S-Adenosyl-homocysteine + 2 H+ + 3,20-dimethyl-1,2,21,22-tetradehydro-2,3,20,21-tetrahydrobotryococcene
  34655, rxn50294; Rhea 34655, 34656, 34657, 34658
S-Adenosyl-L-methionine + C30 botryococcene <=> S-Adenosyl-homocysteine + H+ + 3-methyl-1,2-didehydro-2,3-dihydrobotryococcene
  34659, rxn50295; Rhea 34659, 34660, 34661, 34662
S-Adenosyl-L-methionine + 20-methyl-21,22-didehydro-20,21-dihydrobotryococcene <=> S-Adenosyl-homocysteine + H+ + 3,20-dimethyl-1,2,21,22-tetradehydro-2,3,20,21-tetrahydrobotryococcene
  34663, rxn50296; Rhea 34663, 34664, 34665, 34666
S-Adenosyl-L-methionine + C30 botryococcene <=> S-Adenosyl-homocysteine + H+ + 20-methyl-21,22-didehydro-20,21-dihydrobotryococcene
  34667, rxn50297; Rhea 34667, 34668, 34669, 34670
S-Adenosyl-L-methionine + 3-methyl-1,2-didehydro-2,3-dihydrobotryococcene <=> S-Adenosyl-homocysteine + H+ + 3,20-dimethyl-1,2,21,22-tetradehydro-2,3,20,21-tetrahydrobotryococcene
  34671, rxn50298; Rhea 34671, 34672, 34673, 34674
O2 + 2 H+ + Donor-H2 + N-acyl-15-methylhexadecasphinganine <=> 2 H2O + Sulfur-Acceptors + N-acyl-15-methylhexadecasphing-4-enine
  34687, rxn50299; Rhea 34687, 34688, 34689, 34690; not balanced as written (CI:-2)
S-Adenosyl-L-methionine + H+ + PRPn + Donor-H2 <=> L-Methionine + Methane + 5'-Deoxyadenosine + 5-phospho-alpha-D-ribosyl 1,2-cyclic phosphate + Sulfur-Acceptors
  34707, rxn50300; Rhea 34707, 34708, 34709, 34710; not balanced as written (CI:-2)
H2O + H+ + N-acyl-15-methylhexadecasphing-4-enine <=> Carboxylic acid + 15-methylhexadecasphing-4-enine
  34711, rxn50301; Rhea 34711, 34712, 34713, 34714
ATP + 15-methylhexadecasphing-4-enine <=> ADP + H+ + 15-methylhexadecasphing-4-enine 1-phosphate
  34715, rxn50302; dG'0 -1.8 +/- 0.4 kcal/mol (eQuilibrator); Rhea 34715, 34716, 34717, 34718
15-methylhexadecasphing-4-enine 1-phosphate <=> Phosphoethanolamine + (2E)-13-methyltetradecenal
  34719, rxn50303; dG'0 1.0 +/- 0.4 kcal/mol (eQuilibrator); Rhea 34719, 34720, 34721, 34722
H2O + 15-methylhexadecasphing-4-enine 1-phosphate => Phosphate + 15-methylhexadecasphing-4-enine
  34723, rxn50304; dG'0 -4.5 +/- 0.3 kcal/mol (eQuilibrator); Rhea 34723, 34724, 34725, 34726
H2O + H+ + N-acyl-15-methylhexadecasphinganine <=> a carboxylate + 15-methylhexadecasphinganine
  34727, rxn50305; Rhea 34727, 34728, 34729, 34730
C26-CoA + 15-methylhexadecasphing-4-enine <=> CoA + H+ + N-acyl-15-methylhexadecasphing-4-enine
  34731, rxn50306; Rhea 34731, 34732, 34733, 34734
Sphinganine + C26-CoA <=> CoA + H+ + an N-acylsphinganine
  34735, rxn50307; Rhea 34735, 34736, 34737, 34738
H2O + N-acyl-15-methylhexadecasphing-4-enine-1-phosphocholine <=> H+ + Phosphocholine + N-acyl-15-methylhexadecasphing-4-enine
  34739, rxn50308; Rhea 34739, 34740, 34741, 34742
15-methylhexadecasphinganine 1-phosphate <=> Phosphoethanolamine + 13-methyltetradecanal
  34743, rxn50309; dG'0 1.0 +/- 0.4 kcal/mol (eQuilibrator); Rhea 34743, 34744, 34745, 34746
ATP + 15-methylhexadecasphinganine <=> ADP + H+ + 15-methylhexadecasphinganine 1-phosphate
  34747, rxn50310; dG'0 -1.8 +/- 0.4 kcal/mol (eQuilibrator); Rhea 34747, 34748, 34749, 34750
ATP + N-acyl-15-methylhexadecasphing-4-enine <=> ADP + H+ + N-acyl-15-methylhexadecasphing-4-enine-1-phosphate
  34751, rxn50311; Rhea 34751, 34752, 34753, 34754
H2O + N-acyl-1-beta-D-glucosyl-15-methylhexadecasphing-4-enine <=> D-Glucose + N-acyl-15-methylhexadecasphing-4-enine
  34755, rxn50312; Rhea 34755, 34756, 34757, 34758
NADP + 3beta-hydroxy-4alpha-carboxy-sterols <=> NADPH + CO2 + 3-Oxosteroids
  34771, rxn50313; Rhea 34771, 34772, 34773, 34774
NAD + 3beta-hydroxy-4alpha-carboxy-sterols <=> NADH + CO2 + 3-Oxosteroids
  34775, rxn50314; MetaCyc RXN-20374; Rhea 34775, 34776, 34777, 34778
NAD + 3-alpha-Hydroxysteroids <=> NADH + H+ + 3-Oxosteroids
  34779, rxn50315; Rhea 34779, 34780, 34781, 34782
NADP + 3-alpha-Hydroxysteroids <=> NADPH + H+ + 3-Oxosteroids
  34783, rxn50316; Rhea 34783, 34784, 34785, 34786
Acetyl-CoA + 2,3-didehydroadipoyl-CoA <=> CoA + 3-oxo-5,6-didehydrosuberyl-CoA
  34799, rxn50317; dG'0 7.4 +/- 0.4 kcal/mol (eQuilibrator); Rhea 34799, 34800, 34801, 34802
H2O + H+ + Malonyl-CoA + 2 4-coumaroyl-CoA <=> 3 CoA + 2 CO2 + Bisdemethoxycurcumin
  34803, rxn50318; Rhea 34803, 34804, 34805, 34806
O2 + (R)-dihydrocamalexate + reduced [NADPH--hemoprotein reductase] <=> 2 H2O + CO2 + 3-thiazol-2'-yl-indole + oxidized [NADPH--hemoprotein reductase]
  34807, rxn50319; Rhea 34807, 34808, 34809, 34810; not balanced as written (CPDFORMERROR)
2 NADPH + 2 H+ + Curcumin => 2 NADP + tetrahydrocurcumin
  34815, rxn50320; Rhea 34815, 34816, 34817, 34818
H2O + Feruloyl-CoA + (E)-feruloylacetyl-CoA <=> 2 CoA + CO2 + Curcumin
  34823, rxn50321; Rhea 34823, 34824, 34825, 34826
NADPH + O2 + H+ + N-acyl-15-methylhexadecasphinganine <=> H2O + NADP + N-acyl-4-hydroxy-15-methylhexadecasphinganine
  34827, rxn50322; Rhea 34827, 34828, 34829, 34830
H2O + N-acyl-15-methylhexadecasphing-4-enine-1-phosphate <=> Phosphate + N-acyl-15-methylhexadecasphing-4-enine
  34831, rxn50323; Rhea 34831, 34832, 34833, 34834
a 1,2-diacyl-sn-glycero-3-phosphocholine + N-acyl-4-hydroxy-15-methylhexadecasphinganine <=> a 1,2-diacyl-sn-glycerol + N-acyl-4-hydroxy-15-methylhexadecasphinganine-1-phosphocholine
  34835, rxn50324; Rhea 34835, 34836, 34837, 34838
2 H2O + iminodiacetonitrile => NH3 + N-(cyanomethyl)glycine
  34855, rxn50325; Rhea 34855, 34856, 34857, 34858
2 H2O + 3-oxocyclopentanecarbonitrile => NH3 + 3-oxocyclopentanecarboxylate
  34859, rxn50326; Rhea 34859, 34860, 34861, 34862
H2O + 5-Carboxy-2-pentenoyl-CoA <=> 3-hydroxyadipyl-CoA
  34863, rxn50327; dG'0 -0.6 +/- 0.4 kcal/mol (eQuilibrator); Rhea 34863, 34864, 34865, 34866
ATP + CoA + 2-carboxylatothiophene <=> PPi + AMP + Thiophene-2-carbonyl-CoA
  34867, rxn50328; dG'0 -2.8 +/- 0.4 kcal/mol (eQuilibrator); Rhea 34867, 34868, 34869, 34870
2 H2O + NADP + 2-Oxepin-2(3H)-ylideneacetyl-CoA <=> NADPH + 2 H+ + 3-oxo-5,6-didehydrosuberyl-CoA
  34875, rxn50329; Rhea 34875, 34876, 34877, 34878
2 H2O + methyl 3-cyano-2-phenylpropanoate => NH3 + 4-methoxy-4-oxo-3-phenylbutanoate
  34879, rxn50330; Rhea 34879, 34880, 34881, 34882
S-Adenosyl-L-methionine + Malonyl-CoA <=> S-Adenosyl-homocysteine + malonyl-CoA methyl ester
  34899, rxn50332; Rhea 34899, 34900, 34901, 34902
H2O + Selenite + Menaquinone 8 <=> Selenate + Menaquinol 8
  34939, rxn50333; Rhea 34939, 34940, 34941, 34942
2 ATP + S-Adenosyl-L-methionine + L-Phenylalanine + Anthranilate => 2 PPi + 2 AMP + S-Adenosyl-homocysteine + 2 H+ + cyclopeptine
  35091, rxn50341; Rhea 35091, 35092, 35093, 35094
H2O + O2 + 3-nitrotyramine => NH3 + H2O2 + H+ + 4-hydroxy-3-nitrophenylacetaldehyde
  35107, rxn50344; Rhea 35107, 35108, 35109, 35110
H+ + Malonyl-CoA + 4-coumaroyl-CoA <=> CoA + CO2 + (4-coumaroyl)acetyl-CoA
  35115, rxn50345; Rhea 35115, 35116, 35117, 35118
H2O + 4-coumaroyl-CoA + (4-coumaroyl)acetyl-CoA => 2 CoA + CO2 + Bisdemethoxycurcumin
  35119, rxn50346; Rhea 35119, 35120, 35121, 35122
H2O + 4-Coumaroyl-CoA + (E)-feruloylacetyl-CoA <=> 2 CoA + CO2 + Demethoxycurcumin
  35139, rxn50350; Rhea 35139, 35140, 35141, 35142
H2O + NAD + 4-hydroxy-3-nitrophenylacetaldehyde => NADH + 2 H+ + (3-nitro-4-oxidophenyl)acetate
  35151, rxn50351; dG'0 -9.2 +/- 0.4 kcal/mol (eQuilibrator); Rhea 35151, 35152, 35153, 35154
H2O + 5-Hydroxythiophene-2-carbonyl-CoA => 4-carboxy-2-thioxobutanoyl-CoA
  35183, rxn50355; Rhea 35183, 35184, 35185, 35186
H+ + (Z)-3-Peroxyaminoacrylate + Donor-H2 <=> H2O + Aminoacrylate + Sulfur-Acceptors
  35187, rxn50356; Rhea 35187, 35188, 35189, 35190; not balanced as written (CI:-2)
H2O + XDP => Phosphate + H+ + XMP
  35215, rxn50358; Rhea 35215, 35216, 35217, 35218
H2O + 8-oxo-dADP => Phosphate + H+ + 8-oxo-dAMP
  35219, rxn50359; dG'0 -6.5 +/- 1.5 kcal/mol (dGPredictor); MetaCyc RXN-14005; Rhea 35219, 35220, 35221, 35222
H2O + 2-oxo-dADP => Phosphate + H+ + 2-Hydroxy-dAMP
  35223, rxn50360; dG'0 -6.5 +/- 1.5 kcal/mol (dGPredictor); MetaCyc RXN-20669; Rhea 35223, 35224, 35225, 35226
H2O + L-1-phosphatidyl-inositols <=> Carboxylic acid + a 2-acyl-sn-glycero-3-phospho-D-myo-inositol
  35263, rxn50367; Rhea 35263, 35264, 35265, 35266
an acyl-CoA + a 2-acyl-sn-glycero-3-phospho-D-myo-inositol <=> CoA + L-1-phosphatidyl-inositols
  35271, rxn50368; Rhea 35271, 35272, 35273, 35274
Oleoyl-CoA <=> (2E)-Octadecenoyl-CoA
  35283, rxn50369; dG'0 0.0 +/- 0.0 kcal/mol (eQuilibrator); Rhea 35283, 35284, 35285, 35286
H+ + Malonyl-CoA + 11-methyldodecanoyl-CoA <=> CoA + CO2 + 3-oxoisopentadecanoyl-CoA
  35291, rxn50371; Rhea 35291, 35292, 35293, 35294
H+ + tungstate + Adenylated molybdopterin => H2O + AMP + W-molybdopterin cofactor
  35295, rxn50372; MetaCyc RXN-21297; Rhea 35295, 35296, 35297, 35298
NADP + 3-hydroxyisopentadecanoyl-CoA <=> NADPH + H+ + 3-oxoisopentadecanoyl-CoA
  35303, rxn50373; dG'0 6.4 +/- 0.3 kcal/mol (eQuilibrator); Rhea 35303, 35304, 35305, 35306
NADP + 3-hydroxyisoheptadecanoyl-CoA <=> NADPH + H+ + 3-oxoisoheptadecanoyl-CoA
  35311, rxn50374; dG'0 6.4 +/- 0.3 kcal/mol (eQuilibrator); Rhea 35311, 35312, 35313, 35314
H+ + Malonyl-CoA + 13-methylmyristoyl-CoA <=> CoA + CO2 + 3-oxoisoheptadecanoyl-CoA
  35335, rxn50375; Rhea 35335, 35336, 35337, 35338
NADP + 3-hydroxyicosanoyl-CoA <=> NADPH + H+ + 3-oxo-arachidoyl-CoA
  35339, rxn50376; dG'0 6.3 +/- 0.3 kcal/mol (eQuilibrator); Rhea 35339, 35340, 35341, 35342
NADP + 3-hydroxydocosanoyl-CoA <=> NADPH + H+ + 3-oxo-behenoyl-CoA
  35343, rxn50377; dG'0 6.3 +/- 0.3 kcal/mol (eQuilibrator); Rhea 35343, 35344, 35345, 35346
3-hydroxyisopentadecanoyl-CoA <=> H2O + (2E)-13-methyltetradecenoyl-CoA
  35355, rxn50378; dG'0 0.6 +/- 0.4 kcal/mol (eQuilibrator); Rhea 35355, 35356, 35357, 35358
3-hydroxyisoheptadecanoyl-CoA <=> H2O + (2E)-15-methylhexadecenoyl-CoA
  35359, rxn50379; dG'0 0.6 +/- 0.4 kcal/mol (eQuilibrator); Rhea 35359, 35360, 35361, 35362
NADPH + H+ + (2E)-13-methyltetradecenoyl-CoA => NADP + 13-methylmyristoyl-CoA
  35363, rxn50380; dG'0 -15.5 +/- 0.4 kcal/mol (eQuilibrator); Rhea 35363, 35364, 35365, 35366
NADPH + H+ + (2E)-15-methylhexadecenoyl-CoA => NADP + isoheptadecanoyl-coA
  35367, rxn50381; dG'0 -15.5 +/- 0.4 kcal/mol (eQuilibrator); Rhea 35367, 35368, 35369, 35370
kdo2-lipid a + 2 Undecaprenyl phosphate alpha-L-Ara4N <=> 2 di-trans,poly-cis-Undecaprenyl phosphate + (beta-L-Ara4N)2-(Kdo)2-lipid A
  35371, rxn50382; dG'0 4.5 +/- 0.0 kcal/mol (eQuilibrator); Rhea 35371, 35372, 35373, 35374
S-Adenosyl-L-methionine + precorrin-6B <=> CO2 + S-Adenosyl-homocysteine + precorrin-7
  35383, rxn50384; Rhea 35383, 35384, 35385, 35386
p-Coumaroyl-D-glucose + cyanidin 3-O-(6-O-beta-D-glucosyl-2-O-beta-D-xylosyl-beta-D-galactoside) <=> H+ + beta-D-Glucose + cyanidin 3-O-[6-O-(6-O-4-hydroxycinnamoyl-beta-D-glucosyl)-2-O-beta-D-xylosyl-beta-D-galactoside]
  35399, rxn50385; Rhea 35399, 35400, 35401, 35402
4'-methoxyisoflavan-2',4,7-triol => H2O + medicarpin
  35407, rxn50386; Rhea 35407, 35408, 35409, 35410
4-Coumaroyl-CoA + an anthocyanidin 3-O-beta-D-glucoside <=> CoA + an anthocyanidin 3-O-[6-O-(4-hydroxycinnamoyl)-beta-D--glucoside]
  35411, rxn50387; Rhea 35411, 35412, 35413, 35414
UDP-glucose + an anthocyanidin 3-O-beta-D-sambubioside <=> UDP + H+ + an anthocyanidin 5-O-beta-D-glucoside 3-O-beta-D-sambubioside
  35415, rxn50388; Rhea 35415, 35416, 35417, 35418
UDP-glucose + an anthocyanidin 3-O-beta-D-glucoside <=> UDP + H+ + an anthocyanidin 3-O-sophoroside
  35419, rxn50389; Rhea 35419, 35420, 35421, 35422
UDP-glucose + an anthocyanidin 3-O-beta-D-glucoside <=> UDP + H+ + an anthocyanidin 3,5-di-O-beta-D-glucoside
  35423, rxn50390; Rhea 35423, 35424, 35425, 35426
UDP-xylose + Cyanidin 3-O-galactoside <=> UDP + H+ + cyanidin 3-O-[beta-D-xylosyl-(1->2)-beta-D-galactoside]
  35435, rxn50391; dG'0 -2.3 +/- 0.5 kcal/mol (eQuilibrator); Rhea 35435, 35436, 35437, 35438
UDP-xylose + an anthocyanidin 3-O-beta-D-glucoside <=> UDP + H+ + an anthocyanidin 3-O-beta-D-sambubioside
  35443, rxn50392; Rhea 35443, 35444, 35445, 35446
3 NADPH + 3 O2 + 2 H+ + 5alpha-cholest-7-en-3-one => 4 H2O + 3 NADP + (25S)-Delta7-dafachronate
  35455, rxn50393; Rhea 35455, 35456, 35457, 35458
NAD + Lathosterol <=> NADH + H+ + 5alpha-cholest-7-en-3-one
  35463, rxn50394; dG'0 2.2 +/- 0.4 kcal/mol (eQuilibrator); Rhea 35463, 35464, 35465, 35466
S-Adenosyl-L-methionine + 5alpha-cholest-7-en-3-one <=> S-Adenosyl-homocysteine + H+ + 4alpha-Methyl-5alpha-cholest-7-en-3-one
  35483, rxn50395; Rhea 35483, 35484, 35485, 35486
O2 + Naringenin + reduced [NADPH--hemoprotein reductase] <=> H2O + H+ + 2-Hydroxy-2,3-dihydrogenistein + oxidized [NADPH--hemoprotein reductase]
  35487, rxn50396; Rhea 35487, 35488, 35489, 35490; not balanced as written (CPDFORMERROR)
H2O + N-(4-aminobenzoyl)-L-glutamate <=> L-Glutamate + ABEE
  35495, rxn50397; dG'0 -1.8 +/- 0.6 kcal/mol (eQuilibrator); Rhea 35495, 35496, 35497, 35498
3 O2 + 11-Oxo-beta-amyrin + 3 reduced [NADPH--hemoprotein reductase] <=> 4 H2O + 4 H+ + Enoxolone + 3 oxidized [NADPH--hemoprotein reductase]
  35499, rxn50398; Rhea 35499, 35500, 35501, 35502; not balanced as written (CPDFORMERROR)
O2 + 11-Oxo-beta-amyrin + reduced [NADPH--hemoprotein reductase] <=> H2O + H+ + 30-Hydroxy-11-oxo-beta-amyrin + oxidized [NADPH--hemoprotein reductase]
  35503, rxn50399; Rhea 35503, 35504, 35505, 35506; not balanced as written (CPDFORMERROR)
O2 + 30-Hydroxy-11-oxo-beta-amyrin + reduced [NADPH--hemoprotein reductase] <=> 2 H2O + H+ + Glycyrrhetaldehyde + oxidized [NADPH--hemoprotein reductase]
  35507, rxn50400; Rhea 35507, 35508, 35509, 35510; not balanced as written (CPDFORMERROR)
O2 + Glycyrrhetaldehyde + reduced [NADPH--hemoprotein reductase] <=> H2O + 2 H+ + Enoxolone + oxidized [NADPH--hemoprotein reductase]
  35511, rxn50401; Rhea 35511, 35512, 35513, 35514; not balanced as written (CPDFORMERROR)
H2O + (5Z,8Z,11Z,14Z,17Z-eicosapentaenoyl) ethanolamine <=> Aminoethanol + Eicosapentaenoic acid
  35519, rxn50402; dG'0 2.5 +/- 0.7 kcal/mol (eQuilibrator); Rhea 35519, 35520, 35521, 35522
NADH + H+ + N-Ethylmaleimide <=> NAD + N-ethylsuccinimide
  35527, rxn50403; Rhea 35527, 35528, 35529, 35530
O2 + 2 H+ + Cyclo(L-tyrosyl-L-tyrosyl) + 2 reduced [2Fe-2S]-[ferredoxin] <=> 2 H2O + Mycocyclosin + 2 oxidized [2Fe-2S]-[ferredoxin]
  35547, rxn50404; Rhea 35547, 35548, 35549, 35550; not balanced as written (CPDFORMERROR)
3 O2 + 4 H+ + Cyclo(L-leucyl-L-leucyl) + 6 reduced [2Fe-2S]-[ferredoxin] <=> 4 H2O + Pulcherriminic acid + 6 oxidized [2Fe-2S]-[ferredoxin]
  35555, rxn50405; Rhea 35555, 35556, 35557, 35558; not balanced as written (CPDFORMERROR)
H2O + N-(9Z-hexadecenoyl) ethanolamine <=> Aminoethanol + Palmitoleic acid
  35563, rxn50406; dG'0 2.5 +/- 0.7 kcal/mol (eQuilibrator); Rhea 35563, 35564, 35565, 35566
H2O + linoleoyl ethanolamide <=> Aminoethanol + Linoleate
  35567, rxn50407; dG'0 3.3 +/- 1.6 kcal/mol (dGPredictor); MetaCyc RXN-20509; Rhea 35567, 35568, 35569, 35570
O2 + (1'S)-averantin + reduced [NADPH--hemoprotein reductase] <=> H2O + H+ + (1'S,5'S)-hydroxyaverantin + oxidized [NADPH--hemoprotein reductase]
  35571, rxn50408; Rhea 35571, 35572, 35573, 35574; not balanced as written (CPDFORMERROR)
O2 + (1'S)-averantin + reduced [NADPH--hemoprotein reductase] <=> H2O + (1'S,5'R)-hydroxyaverantin + oxidized [NADPH--hemoprotein reductase]
  35575, rxn50409; Rhea 35575, 35576, 35577, 35578; not balanced as written (CPDFORMERROR)
UDP-D-galactopyranose + cyanidin => UDP + Cyanidin 3-O-galactoside
  35631, rxn50410; Rhea 35631, 35632, 35633, 35634
UDP-glucose + an anthocyanidin 3-O-[2-O-(4-coumaroyl)-alpha-L-rhamnosyl-(1->6)-beta-D-glucoside] <=> UDP + H+ + an anthocyanidin 3-O-[2-O-(4-coumaroyl)-alpha-L-rhamnosyl-(1->6)-beta-D-glucoside] 5-O-beta-D-glucoside
  35635, rxn50411; Rhea 35635, 35636, 35637, 35638
NAD + a (2R)-2-hydroxycarboxylate <=> NADH + 2 H+ + a 2-oxocarboxylate
  35643, rxn50412; Rhea 35643, 35644, 35645, 35646
ATP + GTP <=> 2 PPi + 3',3'-cGAMP
  35647, rxn50413; MetaCyc RXN2G6Z-12; Rhea 35647, 35648, 35649, 35650
GDP-mannose + an N-acyl-(4R)-4-hydroxysphinganine-1-phosphoinositol <=> GDP + H+ + mannosylinositol phosphorylphytoceramide
  35659, rxn50414; Rhea 35659, 35660, 35661, 35662
H2O + a 1,2-diacyl-sn-glycerol <=> Carboxylic acid + 1-Acyl-sn-glycerols
  35663, rxn50415; Rhea 35663, 35664, 35665, 35666
H2O + a triacylglycerol <=> Carboxylic acid + a 1,2-diacylglycerol
  35667, rxn50416; Rhea 35667, 35668, 35669, 35670
L-Serine + H+ + Myristoyl-CoA <=> CoA + CO2 + 3-oxohexadecasphinganine
  35675, rxn50417; Rhea 35675, 35676, 35677, 35678
L-Serine + H+ + Lauroyl-CoA <=> CoA + CO2 + 3-oxotetradecasphinganine
  35679, rxn50418; Rhea 35679, 35680, 35681, 35682
NADP + Hexadecasphinganine <=> NADPH + H+ + 3-oxohexadecasphinganine
  35683, rxn50419; dG'0 6.4 +/- 0.3 kcal/mol (eQuilibrator); Rhea 35683, 35684, 35685, 35686
NADP + tetradecasphinganine <=> NADPH + H+ + 3-oxotetradecasphinganine
  35687, rxn50420; dG'0 6.4 +/- 0.3 kcal/mol (eQuilibrator); Rhea 35687, 35688, 35689, 35690
Glycerol-3-phosphate + Lauroyl-CoA <=> CoA + 1-dodecanoyl-sn-glycerol 3-phosphate
  35727, rxn50421; dG'0 0.2 +/- 0.6 kcal/mol (eQuilibrator); Rhea 35727, 35728, 35729, 35730
NADP + a (2R)-2-hydroxycarboxylate <=> NADPH + 2 H+ + a 2-oxocarboxylate
  35735, rxn50422; Rhea 35735, 35736, 35737, 35738
Farnesyldiphosphate => PPi + 7-Epizingiberene
  35747, rxn50423; Rhea 35747, 35748, 35749, 35750
2 O2 + O-Methylsterigmatocystin + 2 reduced [NADPH--hemoprotein reductase] <=> H2O + CO2 + 2 H+ + Methanol + Aflatoxin B1 + 2 oxidized [NADPH--hemoprotein reductase]
  35759, rxn50424; Rhea 35759, 35760, 35761, 35762; not balanced as written (CPDFORMERROR)
2 O2 + Dihydromethylsterigmatocystin + 2 reduced [NADPH--hemoprotein reductase] <=> H2O + CO2 + 2 H+ + Methanol + Aflatoxin B2 + 2 oxidized [NADPH--hemoprotein reductase]
  35763, rxn50425; Rhea 35763, 35764, 35765, 35766; not balanced as written (CPDFORMERROR)
Geranylgeranyl diphosphate => mutildienyl diphosphate
  35779, rxn50426; Rhea 35779, 35780, 35781, 35782
an acyl-CoA + 1'-[1,2-diacyl-sn-glycero-3-phospho],3'-[1-acyl-sn-glycero-3-phospho]-glycerol <=> CoA + a cardiolipin
  35839, rxn50427; Rhea 35839, 35840, 35841, 35842
a 1,2-diacyl-sn-glycero-3-phosphoethanolamine + 1'-[1,2-diacyl-sn-glycero-3-phospho],3'-[1-acyl-sn-glycero-3-phospho]-glycerol <=> a cardiolipin + a 1-acyl-sn-glycero-3-phosphoethanolamine
  35843, rxn50428; Rhea 35843, 35844, 35845, 35846
Palmitoyl-CoA + 1-acyl-sn-glycero-3-phosphoglycerol (n-C16:0) <=> CoA + 1,2-dihexadecanoyl-sn-glycero-3-phospho-(1'-sn-glycerol)
  35851, rxn50429; dG'0 0.3 +/- 0.6 kcal/mol (eQuilibrator); Rhea 35851, 35852, 35853, 35854
Palmitoyl-CoA + 1-acyl-sn-glycero-3-phosphoglycerol (n-C14:0) <=> CoA + 1-tetradecanoyl-2-hexadecanoyl-sn-glycero-3-phospho-(1'-sn-glycerol)
  35855, rxn50430; dG'0 0.3 +/- 0.6 kcal/mol (eQuilibrator); Rhea 35855, 35856, 35857, 35858
Palmitoyl-CoA + 1-acyl-sn-glycero-3-phosphoglycerol (n-C18:0) <=> CoA + 1-18:0-2-16:0-phosphatidylglycerol
  35859, rxn50431; dG'0 0.3 +/- 0.6 kcal/mol (eQuilibrator); Rhea 35859, 35860, 35861, 35862
Palmitoyl-CoA + 1-(9Z-octadecenoyl)-sn-glycero-3-phospho-(1'-sn-glycerol) <=> CoA + 1-18:1-2-16:0-phosphatidylglycerol
  35863, rxn50432; dG'0 0.3 +/- 0.6 kcal/mol (eQuilibrator); Rhea 35863, 35864, 35865, 35866
Arachidonyl-CoA + 1-16:0-2-lysophosphatidylinositol <=> CoA + 1-hexadecanoyl-2-(5Z,8Z,11Z,14Z-eicosatetraenoyl)-sn-glycero-3-phospho-D-myo-inositol
  35867, rxn50433; dG'0 -0.3 +/- 0.6 kcal/mol (eQuilibrator); Rhea 35867, 35868, 35869, 35870
Palmitoyl-CoA + 1-16:0-2-lysophosphatidylinositol <=> CoA + 1,2-dihexadecanoyl-sn-glycero-3-phospho-(1D-myo-inositol)
  35871, rxn50434; dG'0 0.3 +/- 0.6 kcal/mol (eQuilibrator); Rhea 35871, 35872, 35873, 35874
strcoa + 1-16:0-2-lysophosphatidylinositol <=> CoA + 1-hexadecanoyl-2-octadecanoyl-sn-glycero-3-phospho-(1D-myo-inositol)
  35875, rxn50435; dG'0 -0.3 +/- 0.6 kcal/mol (eQuilibrator); Rhea 35875, 35876, 35877, 35878
Oleoyl-CoA + 1-16:0-2-lysophosphatidylinositol <=> CoA + 1-Hexadecanoyl-2-(9Z-octadecenoyl)-sn-glycero-3-phospho-1'-myo- inositol
  35879, rxn50436; dG'0 -0.3 +/- 0.6 kcal/mol (eQuilibrator); Rhea 35879, 35880, 35881, 35882
Linoleoyl-CoA + 1-16:0-2-lysophosphatidylinositol <=> CoA + 1-16:0-2-18:2-phosphatidylinositol
  35883, rxn50437; dG'0 -0.3 +/- 0.6 kcal/mol (eQuilibrator); Rhea 35883, 35884, 35885, 35886
strcoa + 1-acyl-sn-glycero-3-phosphoglycerol (n-C16:0) <=> CoA + 1-hexadecanoyl-2-octadecanoyl-sn-glycero-3-phospho-(1'-sn-glycerol)
  35887, rxn50438; dG'0 -0.3 +/- 0.6 kcal/mol (eQuilibrator); Rhea 35887, 35888, 35889, 35890
Oleoyl-CoA + 1-acyl-sn-glycero-3-phosphoglycerol (n-C16:0) <=> CoA + 1-hexadecanoyl-2-(9Z-octadecenoyl)-sn-glycero-3-phospho-(1'-sn-glycerol)
  35891, rxn50439; dG'0 -0.3 +/- 0.6 kcal/mol (eQuilibrator); Rhea 35891, 35892, 35893, 35894
Linoleoyl-CoA + 1-acyl-sn-glycero-3-phosphoglycerol (n-C16:0) <=> CoA + 1-hexadecanoyl-2-(9Z,12Z-octadecadienoyl)-sn-glycero-3-phospho-(1'-sn-glycerol)
  35895, rxn50440; dG'0 -0.3 +/- 0.6 kcal/mol (eQuilibrator); Rhea 35895, 35896, 35897, 35898
strcoa + 1-Palmitoylglycerol 3-phosphate <=> CoA + 1-hexadecanoyl-2-octadecanoyl-sn-glycero-3-phosphate
  35907, rxn50441; dG'0 -0.3 +/- 0.6 kcal/mol (eQuilibrator); Rhea 35907, 35908, 35909, 35910
Linoleoyl-CoA + 1-Palmitoylglycerol 3-phosphate <=> CoA + 1-16:0-2-18:2-phosphatidate
  35911, rxn50442; dG'0 -0.3 +/- 0.6 kcal/mol (eQuilibrator); Rhea 35911, 35912, 35913, 35914
Arachidonyl-CoA + 1-Palmitoylglycerol 3-phosphate <=> CoA + 1-hexadecanoyl-2-(5Z,8Z,11Z,14Z-eicosatetraenoyl)-sn-glycero-3-phosphate
  35915, rxn50443; dG'0 -0.3 +/- 0.6 kcal/mol (eQuilibrator); Rhea 35915, 35916, 35917, 35918
UDP-glucose + 2'-deamino-2'-hydroxyparomamine <=> UDP + H+ + 3''-deamino-3''-hydroxykanamycin X
  35931, rxn50444; dG'0 -1.2 +/- 0.6 kcal/mol (eQuilibrator); Rhea 35931, 35932, 35933, 35934
2 ATP + L-Tryptophan + L-Proline => 2 PPi + 2 AMP + 2 H+ + Brevianamide F
  35935, rxn50445; Rhea 35935, 35936, 35937, 35938
O2 + Tryprostatin B + reduced [NADPH--hemoprotein reductase] <=> H2O + H+ + 6-Hydroxytryprostatin B + oxidized [NADPH--hemoprotein reductase]
  35955, rxn50446; Rhea 35955, 35956, 35957, 35958; not balanced as written (CPDFORMERROR)
NADPH + O2 + H+ + Tryprostatin B => 2 H2O + NADP + demethoxyfumitremorgin C
  35959, rxn50447; Rhea 35959, 35960, 35961, 35962
O2 + Tryprostatin A + reduced [NADPH--hemoprotein reductase] <=> 2 H2O + H+ + Fumitremorgin C + oxidized [NADPH--hemoprotein reductase]
  35963, rxn50448; Rhea 35963, 35964, 35965, 35966; not balanced as written (CPDFORMERROR)
2 O2 + Fumitremorgin C + 2 reduced [NADPH--hemoprotein reductase] <=> 2 H2O + 2 H+ + 12alpha,13alpha-Dihydroxyfumitremorgin C + 2 oxidized [NADPH--hemoprotein reductase]
  35967, rxn50449; Rhea 35967, 35968, 35969, 35970; not balanced as written (CPDFORMERROR)
2 O2 + 2-Oxoglutarate + 2 H+ + Donor-H2 + Fumitremorgin B <=> H2O + CO2 + Succinate + Verruculogen + Sulfur-Acceptors
  35975, rxn50450; Rhea 35975, 35976, 35977, 35978; not balanced as written (CI:-2)
strcoa + 1-Palmitoylglycerophosphocholine <=> CoA + 1-hexadecanoyl-2-octadecanoyl-sn-glycero-3-phosphocholine
  35987, rxn50451; dG'0 -0.3 +/- 0.6 kcal/mol (eQuilibrator); Rhea 35987, 35988, 35989, 35990
Oleoyl-CoA + 1-Palmitoylglycerophosphocholine <=> CoA + 1-Hexadecanoyl-2-(9Z-octadecenoyl)-sn-glycero-3-phosphocholine
  35991, rxn50452; dG'0 -0.3 +/- 0.6 kcal/mol (eQuilibrator); Rhea 35991, 35992, 35993, 35994
Linoleoyl-CoA + 1-Palmitoylglycerophosphocholine <=> CoA + 1-16:0-2-18:2-phosphatidylcholine
  35995, rxn50453; dG'0 -0.3 +/- 0.6 kcal/mol (eQuilibrator); Rhea 35995, 35996, 35997, 35998
Arachidonyl-CoA + 1-Palmitoylglycerophosphocholine <=> CoA + 1-hexadecanoyl-2-(5Z,8Z,11Z,14Z-eicosatetraenoyl)-sn-glycero-3-phosphocholine
  35999, rxn50454; dG'0 -0.3 +/- 0.6 kcal/mol (eQuilibrator); Rhea 35999, 36000, 36001, 36002
Palmitoyl-CoA + 1-16:0-lysoPE <=> CoA + 1,2-dipalmitoyl-phosphatidyl-ethanolamine
  36007, rxn50455; dG'0 0.3 +/- 0.6 kcal/mol (eQuilibrator); Rhea 36007, 36008, 36009, 36010
strcoa + 1-16:0-lysoPE <=> CoA + 1-hexadecanoyl-2-octadecanoyl-sn-glycero-3-phosphoethanolamine
  36011, rxn50456; dG'0 -0.3 +/- 0.6 kcal/mol (eQuilibrator); Rhea 36011, 36012, 36013, 36014
Oleoyl-CoA + 1-16:0-lysoPE <=> CoA + 1-Hexadecanoyl-2-(9Z-octadecenoyl)-sn-glycero-3-phosphoethanolamine
  36015, rxn50457; dG'0 -0.3 +/- 0.6 kcal/mol (eQuilibrator); Rhea 36015, 36016, 36017, 36018
Linoleoyl-CoA + 1-16:0-lysoPE <=> CoA + 1-16:0-2-18:2-phosphatidylethanolamine
  36019, rxn50458; dG'0 -0.3 +/- 0.6 kcal/mol (eQuilibrator); Rhea 36019, 36020, 36021, 36022
Arachidonyl-CoA + 1-16:0-lysoPE <=> CoA + 1-hexadecanoyl-2-(5Z,8Z,11Z,14Z-eicosatetraenoyl)-sn-glycero-3-phosphoethanolamine
  36023, rxn50459; dG'0 -0.3 +/- 0.6 kcal/mol (eQuilibrator); Rhea 36023, 36024, 36025, 36026
H2O + D-Glyceraldehyde + Sulfur-Acceptors <=> 3 H+ + Glycerate + Donor-H2
  36047, rxn50460; Rhea 36047, 36048, 36049, 36050; not balanced as written (CI:2)
H2O + H+ + Pterin <=> NH3 + a 2,4-dihydroxypteridine
  36055, rxn50461; Rhea 36055, 36056, 36057, 36058; not balanced as written (MI:H:-3/R:2|CI:-1)
Sulfur-Acceptors + Dihydrourocanate <=> 2 H+ + Donor-H2 + urocanate
  36059, rxn50462; Rhea 36059, 36060, 36061, 36062; not balanced as written (MI:-:-1|CI:2)
S-Adenosyl-L-methionine + Co-precorrin-6B <=> CO2 + S-Adenosyl-homocysteine + Cobalt-precorrin 7
  36067, rxn50463; Rhea 36067, 36068, 36069, 36070
an N-acylsphing-4-enine + a 1,2-diacyl-sn-glycero-3-phosphoethanolamine <=> Ceramide phosphoethanolamine + a 1,2-diacyl-sn-glycerol
  36079, rxn50464; Rhea 36079, 36080, 36081, 36082
H2O + 1-Alkyl-sn-glycero-3-phosphocholine <=> H+ + Phosphocholine + 1-Alkyl-sn-glycerol
  36083, rxn50465; Rhea 36083, 36084, 36085, 36086
H2O + 1-O-hexadecyl-sn-glycero-3-phosphocholine => H+ + Phosphocholine + 1-O-hexadecyl-sn-glycerol
  36087, rxn50466; Rhea 36087, 36088, 36089, 36090
S-Adenosyl-L-methionine + GA41 <=> S-Adenosyl-homocysteine + O-methyl gibberellin A4
  36107, rxn50467; Rhea 36107, 36108, 36109, 36110
S-Adenosyl-L-methionine + gibberellin A1 <=> S-Adenosyl-homocysteine + O-methyl gibberellin A1
  36111, rxn50468; Rhea 36111, 36112, 36113, 36114
S-Adenosyl-L-methionine + gibberellin A3 <=> S-Adenosyl-homocysteine + O-methyl gibberellin A3
  36115, rxn50469; Rhea 36115, 36116, 36117, 36118
S-Adenosyl-L-methionine + gibberellin A9 <=> S-Adenosyl-homocysteine + GA9 methyl ester
  36119, rxn50470; Rhea 36119, 36120, 36121, 36122
S-Adenosyl-L-methionine + gibberellin A20 <=> S-Adenosyl-homocysteine + gibberellin A20 methyl ester
  36123, rxn50471; Rhea 36123, 36124, 36125, 36126
S-Adenosyl-L-methionine + gibberellin A34 <=> S-Adenosyl-homocysteine + O-methyl gibberellin A34
  36127, rxn50472; Rhea 36127, 36128, 36129, 36130
S-Adenosyl-L-methionine + H+ + Cobalt-factor III + Donor-H2 <=> S-Adenosyl-homocysteine + Cobalt-precorrin 4 + Sulfur-Acceptors
  36155, rxn50473; Rhea 36155, 36156, 36157, 36158; not balanced as written (CI:-2)
2,3-Bis-(O-phytanyl)-sn-glycerol 1-phosphate + 8 oxidized 2[4Fe-4S]-[ferredoxin] <=> 16 H+ + 2,3-Bis-O-(geranylgeranyl)glycerol 1-phosphate + 8 reduced 2[4Fe-4S]-[ferredoxin]
  36159, rxn50474; Rhea 36159, 36160, 36161, 36162; not balanced as written (CPDFORMERROR)
H2O + Deoxyribonucleotide <=> Phosphate + Deoxynucleoside
  36167, rxn50475; Rhea 36167, 36168, 36169, 36170
Alcohol + Acylglycerone phosphate <=> Carboxylic acid + O-Alkylglycerone phosphate
  36171, rxn50476; Rhea 36171, 36172, 36173, 36174
NADPH + H+ + O-Alkylglycerone phosphate <=> NADP + 1-O-alkyl-sn-glycero-3-phosphate
  36175, rxn50477; Rhea 36175, 36176, 36177, 36178
CDPcholine + 1-O-alkyl-2-acyl-sn-glycerol <=> CMP + H+ + 1-O-alkyl-2-acyl-sn-glycero-3-phosphocholine
  36179, rxn50478; Rhea 36179, 36180, 36181, 36182
CDPethanolamine + 1-O-alkyl-2-acyl-sn-glycerol <=> CMP + H+ + 1-Alkyl-2-acylglycerophosphoethanolamine
  36187, rxn50479; Rhea 36187, 36188, 36189, 36190
Choline + 1-O-(1Z-alkenyl)-2-acyl-sn-glycero-3-phosphoethanolamine <=> Aminoethanol + 1-O-(1Z-alkenyl)-2-acyl-sn-glycero-3-phosphocholine
  36191, rxn50480; Rhea 36191, 36192, 36193, 36194
H2O + 1-O-(1Z-alkenyl)-2-acyl-sn-glycero-3-phosphoethanolamine <=> 1-Alkenylglycerophosphoethanolamine + a carboxylate
  36195, rxn50481; Rhea 36195, 36196, 36197, 36198
1-(1-Alkenyl)-sn-glycero-3-phosphate + an acyl-CoA <=> CoA + 1-O-(1Z-alkenyl)-2-acyl-sn-glycero-3-phosphate
  36207, rxn50482; Rhea 36207, 36208, 36209, 36210
H2O + 1-O-(1Z-alkenyl)-2-acyl-sn-glycero-3-phosphate <=> Phosphate + 1-O-(1Z-alkenyl)-2-acyl-sn-glycerol
  36211, rxn50483; Rhea 36211, 36212, 36213, 36214
CDPethanolamine + 1-O-(1Z-alkenyl)-2-acyl-sn-glycerol <=> CMP + H+ + 1-O-(1Z-alkenyl)-2-acyl-sn-glycero-3-phosphoethanolamine
  36215, rxn50484; Rhea 36215, 36216, 36217, 36218
H2O + 1-O-(1Z-alkenyl)-2-acyl-sn-glycero-3-phosphoethanolamine <=> H+ + Aminoethanol + 1-O-(1Z-alkenyl)-2-acyl-sn-glycero-3-phosphate
  36219, rxn50485; Rhea 36219, 36220, 36221, 36222
H2O + 1-O-(1Z-alkenyl)-2-acyl-sn-glycero-3-phosphoethanolamine <=> H+ + Phosphoethanolamine + 1-O-(1Z-alkenyl)-2-acyl-sn-glycerol
  36223, rxn50486; Rhea 36223, 36224, 36225, 36226
CDPcholine + 1-O-(1Z-alkenyl)-2-acyl-sn-glycerol <=> CMP + H+ + 1-O-(1Z-alkenyl)-2-acyl-sn-glycero-3-phosphocholine
  36227, rxn50487; Rhea 36227, 36228, 36229, 36230
H2O + 1-O-alkyl-2-acyl-sn-glycero-3-phosphocholine <=> Carboxylic acid + 1-Alkyl-sn-glycero-3-phosphocholine
  36231, rxn50488; Rhea 36231, 36232, 36233, 36234
1-O-alkyl-sn-glycero-3-phosphate + an acyl-CoA <=> CoA + 1-O-alkyl-2-acyl-sn-glycero-3-phosphate
  36235, rxn50489; Rhea 36235, 36236, 36237, 36238
H2O + 1-O-alkyl-2-acyl-sn-glycero-3-phosphate <=> Phosphate + 1-O-alkyl-2-acyl-sn-glycerol
  36239, rxn50490; Rhea 36239, 36240, 36241, 36242
1-Hydroxyalkyl-sn-glycerol <=> Glycerol + an_aldehyde
  36259, rxn50491; Rhea 36259, 36260, 36261, 36262
2 NADPH + 2 H+ + C26-CoA <=> 2 NADP + CoA + 1-Alcohol
  36303, rxn50492; Rhea 36303, 36304, 36305, 36306, 52716, 52717
2 NADPH + 2 H+ + Oleoyl-CoA <=> 2 NADP + CoA + (9Z)-octadecen-1-ol
  36323, rxn50493; dG'0 -5.3 +/- 0.6 kcal/mol (eQuilibrator); Rhea 36323, 36324, 36325, 36326
S-Adenosyl-L-methionine + Donor-H2 + N(6)-dimethylallyladenosine(37) in tRNA + [sulfur carrier]-SH <=> L-Methionine + H+ + 5'-Deoxyadenosine + Sulfur-Acceptors + 2-sulfanyl-N6-dimethylallyladenosine37 in tRNA + [sulfur carrier]-H
  36339, rxn50494; Rhea 36339, 36340, 36341, 36342; not balanced as written (CPDFORMERROR)
NADPH + O2 + H+ + 2-methylsulfanyl-N(6)-(Delta(2)-isopentenyl)adenosine in tRNA <=> H2O + NADP + 2-methylsulfanyl-N(6)-(cis-4-hydroxy-Delta(2)-isopentenyl)adenosine in tRNA
  36343, rxn50495; Rhea 36343, 36344, 36345, 36346; not balanced as written (CPDFORMERROR)
S-Adenosyl-L-methionine + Pyruvate + N(1)-methylguanosine(37) in tRNA(Phe) <=> H2O + CO2 + L-Methionine + 5'-Deoxyadenosine + 4-demethylwyosine(37) in tRNA(Phe)
  36347, rxn50496; Rhea 36347, 36348, 36349, 36350; not balanced as written (CPDFORMERROR)
S-Adenosyl-L-methionine + Donor-H2 + L-aspartate(89)-[ribosomal protein uS12]-methanesulfate <=> L-Methionine + H+ + 5'-Deoxyadenosine + Sulfur-Acceptors + 3-methylsulfanyl-L-aspartate(89)-[ribosomal protein uS12]-hydrogen
  36351, rxn50497; Rhea 36351, 36352, 36353, 36354; not balanced as written (CPDFORMERROR)
S-Adenosyl-L-methionine + 4-demethylwyosine(37) in tRNA(Phe) <=> H+ + 5-Methylthioadenosine + 4-demethyl-7-[(3S)-3-amino-3-carboxypropyl]wyosine(37) in tRNA(Phe)
  36355, rxn50498; Rhea 36355, 36356, 36357, 36358; not balanced as written (CPDFORMERROR)
2 H2O + 4 Sulfur-Acceptors + 2 a plastoquinone <=> O2 + 2 a plastoquinol
  36359, rxn50499; Rhea 36359, 36360, 36361, 36362; not balanced as written (CPDFORMERROR)
2 NADPH + 2 H+ + Linoleoyl-CoA <=> 2 NADP + CoA + (9Z,12Z)-octadecadien-1-ol
  36363, rxn50500; dG'0 -5.3 +/- 0.6 kcal/mol (eQuilibrator); Rhea 36363, 36364, 36365, 36366
H2O + a-hydroxyglutaric acid-g-lactone => H+ + 2-Hydroxyglutarate
  36367, rxn50501; Rhea 36367, 36368, 36369, 36370
Provitamin D3 + Sulfur-Acceptors <=> Vitamin D3
  36411, rxn50502; Rhea 36411, 36412, 36413, 36414; not balanced as written (MI:R:-1)